Pathway: lipoprotein biosynthesis (signal peptide cleavage)
Organism: Lactiplantibacillus plantarum (strain ATCC BAA-793 / NCIMB 8826 / WCFS1) (Lactobacillus plantarum)

Class: Protein modification

Member: Lipoprotein signal peptidase, gene lspA (lp_1780), UniProt Q88W75, EC 3.4.23.36
  Release of signal peptides from bacterial membrane prolipoproteins. Hydrolyzes -Xaa-Yaa-Zaa-|-(S,diacylglyceryl)Cys-, in which Xaa is hydrophobic (preferably Leu), and Yaa (Ala or Ser) and Zaa (Gly or Ala) have small, neutral side chains.
  Location: Cell membrane; Multi-pass membrane protein
  Evidence for the pathway: by sequence model
